Regulon: NagR regulon
Species: Clostridium difficile 630
Database: RegPrecise 3
Biological process: N-acetylglucosamine utilization
Regulator family: GntR/Others
Regulator locus tag: CD1009
Regulog: NagR - Clostridia-2
Regulator type: Transcription factor
Size: 3 genes in 1 operons
Method: comparative genomics reconstruction; positions are relative to the first gene's start codon

Regulated operons:
- nagR-nagA-nagB. Sites: TAATTGGTATATACCAAAAT at -52 (score 6.1); AAATTGGTATATACCATATC at -36 (score 5.8). Genes: nagR (CD1009): Transcriptional regulator of N-Acetylglucosamine utilization, GntR family; nagA (CD1010): N-acetylglucosamine-6-phosphate deacetylase (EC 3.5.1.25); nagB (CD1011): Glucosamine-6-phosphate deaminase (EC 3.5.99.6).
